G2/M transition of the cell cycle via phosphorylation of LMNA by CDK1 (Human).
Organism: Homo sapiens
Type: Gene Ontology causal activity model

Activities:
1. protein tyrosine phosphatase activity, enabled by CDC25A [direct assay: PMID 20360007]
   input: CDK1 [PMID 20360007]
   part of: G2/M transition of mitotic cell cycle [PMID 20360007]
   directly positively regulates (+) step 2 (CDK1 cyclin-dependent protein serine/threonine kinase activity) [direct assay: PMID 20360007]
2. cyclin-dependent protein serine/threonine kinase activity, enabled by CDK1 [direct assay: PMID 2188730]
   input: LMNA [PMID 2188730]
   part of: mitotic nuclear membrane disassembly (part of G2/M transition of mitotic cell cycle) [PMID 2188730]
   directly negatively regulates (-) step 3 (LMNA structural constituent of nuclear lamina) [direct assay: PMID 2188730]
3. structural constituent of nuclear lamina, enabled by LMNA [direct assay: PMID 2188730]
   occurs in: nuclear lamina [PMID 2188730]
   part of: nuclear envelope organization [PMID 2188730]

Gene products: CDC25A, CDK1, LMNA